A KEGG ortholog group

This ortholog is threonine dehydratase operon activator protein.
KEGG ortholog K07591
Symbol: tdcR

Genes in model organisms:
Escherichia coli K-12 MG1655: tdcR
